Compound: 2-Propyn-1-ol
KEGG compound C05986
Also called: Prop-2-yn-1-ol; Prop-2-yne-1-ol; Prop-2-in-1-ol; 1-Hydroxy-2-propyne; 1-Propyn-3-ol; 1-Propyn-3-yl alcohol; 2-Propynol; 2-Propynyl alcohol; 3-Hydroxy-1-propyne; 3-Propynol; Ethynylcarbinol; NA 1986; Propargyl alcohol; Propynyl alcohol

Properties
  Formula: C3H4O
  Exact mass: 56.0262
  Mol weight: 56.06

Reactions
  2-Propyn-1-ol + 2 Ferricytochrome c <=> 2-Propynal + 2 Ferrocytochrome c + 2 H+ (R05062, EC 1.1.2.8)

Cross-references
  CAS: 107-19-7
  PubChem: 8264
  ChEBI: 28905
  J-GLOBAL: J13B
